EC 4.1.2.11: hydroxymandelonitrile lyase (BRENDA)
Reaction: (S)-4-hydroxymandelonitrile = cyanide + 4-hydroxybenzaldehyde
Class: Lyases > Carbon-carbon lyases > Aldehyde-lyases
Synonyms: Lyase, hydroxymandelonitrile, Oxynitrilase, Sorghum hydroxynitrile lyase, Hydroxynitrile lyase, HNL, SbHNL, (S)-HNL, (S)-p-Hydroxy-mandelonitrile lyase, (S)-Hydroxynitrile lyase, S-Oxynitrilase, (S)-SbHNL, (S)-Sb-HNL
KEGG pathways: Biosynthesis of secondary metabolites; Cyanoamino acid metabolism
MetaCyc pathways: amygdalin and prunasin degradation; dhurrin degradation; vicianin bioactivation

Protein in Sorghum bicolor: i.e. Sorghum vulgare [Bove 1961, Seely 1966, Seely 1971, Kojima 1979, Thayer 1981, Wajant 1993a, Wajant 1993b, Lauble 1996, Woker 1992, Jansen 1992]; P52708 [Lauble 2002, Gruber 2004]; studied in [Effenberger 2000, Costes 1999]
Natural substrates and products in Sorghum bicolor: 4-Hydroxymandelonitrile -> ? [Bove 1961]; 4-Hydroxymandelonitrile -> ? (cyanogenesis of higher plants) [Thayer 1981]; 4-Hydroxymandelonitrile -> ? (involved in cyanogenesis through its ability to catalyze the stereospecific retro-addition of cyanohydrins into toxic HCN and a carbonyl compound) [Lauble 1996]; (S)-4-Hydroxymandelonitrile -> Cyanide + 4-hydroxybenzaldehyde [Lauble 2002]; HCN + 4-hydroxybenzaldehyde -> (S)-p-hydroxymandelonitrile [Effenberger 2000]; cyanide + 4-hydroxybenzaldehyde <=> (S)-4-hydroxymandelonitrile [Costes 1999]; cyanide + 4-hydroxybenzaldehyde -> (S)-p-hydroxymandelonitrile [Gruber 2004]
Substrates and products in Sorghum bicolor: (S)-4-Hydroxymandelonitrile -> Cyanide + 4-hydroxybenzaldehyde (inactive against 2-hydroxymanelonitrile or 3-hydroxymandelonitrile) [Bove 1961]; (S)-mandelonitrile -> cyanide + benzaldehyde (inactive) [Bove 1961]; vanillin cyanohydrin -> cyanide + vanillin (20% the rate of 4-hydroxybenzaldehyde) [Bove 1961]; (S)-4-Hydroxymandelonitrile -> Cyanide + 4-hydroxybenzaldehyde [Seely 1966, Seely 1971, Kojima 1979, Thayer 1981, Wajant 1993a, Wajant 1993b, Lauble 1996]; 4-Hydroxymandelonitrile -> ? [Seely 1966, Seely 1971]; DL-mandelonitrile -> cyanide + benzaldehyde [Seely 1966, Seely 1971]; isovanillin cyanohydrin -> cyanide + isovanillin [Seely 1966, Seely 1971]; vanillin cyanohydrin -> cyanide + vanillin [Seely 1966, Seely 1971]; (S)-mandelonitrile -> cyanide + benzaldehyde [Seely 1971]; HCN + 4-hydroxybenzaldehyde -> (S)-4-hydroxymandelonitrile ((S)-specific) [Lauble 2002, Effenberger 2000, Gruber 2004]; substrate range of SbHNL is limited to aromatic and heteroaromatic aldehydes, does not accept aliphatic aldehydes as substrates [Lauble 2002, Effenberger 2000, Gruber 2004]; HCN + 3-phenylpropionaldehyde -> 2-hydroxy-4-phenylbutanenitrile [Costes 1999]; HCN + 3-phenylpropionaldehyde -> (2S)-2-hydroxy-4-phenylbutanenitrile (product: 17% enantiomeric excess) [Costes 1999]; HCN + 4-hydroxybenzaldehyde -> (S)-4-hydroxymandelonitrile [Costes 1999]; HCN + acrolein -> 2-hydroxybut-3-enenitrile [Costes 1999]; HCN + acrolein -> (2S)-2-hydroxybut-3-enenitrile (product: 25% enantiomeric excess) [Costes 1999]; HCN + benzaldehyde -> (S)-mandelonitrile [Costes 1999]; HCN + benzaldehyde -> (S)-mandelonitrile (product: 99% enantiomeric excess) [Costes 1999]; When the temperature decreases from 25°C to -5°C, the enantiomeric excess increases from 18% to 30% [Costes 1999]
Cofactors in Sorghum bicolor: no flavin group [Seely 1966]
Metals and ions in Sorghum bicolor: no requirement for metal ions [Seely 1966]
Inhibitors (-) in Sorghum bicolor: CuSO4 [Bove 1961]; Fe2(SO4)3 [Bove 1961]; HgCl2 [Bove 1961]; not inhibited by iodoacetamide, p-chloromercuribenzoate, 2,2'-dipyridyl, 1,10-phenanthroline, phenylthiourea, NaCN, FeSO4, Na2S [Bove 1961, Seely 1966]; benzoic acid [Lauble 2002, Gruber 2004]
KM in Sorghum bicolor: 0.55 mM for 4-hydroxymandelonitrile [Bove 1961]; 0.7 mM for D,L-hydroxymandelonitrile [Seely 1966, Seely 1971]; 0.73 mM for D,L-vanillin cyanohydrin [Seely 1966, Seely 1971]; 0.79 mM for DL-mandelonitrile [Seely 1966, Seely 1971]; 1.2 mM for D,L-isovanillin cyanohydrin [Seely 1966, Seely 1971]
Specific activity in Sorghum bicolor: 188 µmol/min/mg (4-hydroxymandelonitrile) [Seely 1966, Seely 1971]; 227 µmol/min/mg [Wajant 1993b]; 270 µmol/min/mg [Woker 1992, Jansen 1992]
Localisation in Sorghum bicolor: cytoplasm (soluble cytoplasm, microsomal or vacuolar location) [Thayer 1981]
Source tissue in Sorghum bicolor: epicotyl [Bove 1961]; seedling [Bove 1961, Seely 1966, Seely 1971, Thayer 1981, Wajant 1993a, Wajant 1993b, Woker 1992, Jansen 1992]; leaf [Kojima 1979]; mesophyll [Kojima 1979]
Post-translational modification in Sorghum bicolor: glycoprotein (both types of subunits are glycosylated, types of sugar: alpha-D-mannose, alpha-D-glucose, alpha D-galactose, alpha-D-N-acetylglucosmaine) [Wajant 1993a]
Subunits in Sorghum bicolor: tetramer (2 * 22000 + 2 * 33000, SDS-PAGE) [Wajant 1993a]; tetramer (2 * 23000 + 2 * 33000, SDS-PAGE, reducing conditions) [Jansen 1992]; x * 33000 + x * 22000 [Effenberger 2000]; heterotetramer (alpha2,beta2 heterotetramer consisting of two alpha,beta heterodimers) [Gruber 2004]
Molecular weight in Sorghum bicolor: 180000 Da (sedimentation equilibrium centrifugation) [Seely 1966]; 22000 Da (2 * 22000 + 2 * 33000, SDS-PAGE) [Wajant 1993a]; 33000 Da (2 * 22000 + 2 * 33000, SDS-PAGE) [Wajant 1993a]; 95000-105000 Da (gel filtration) [Wajant 1993a]; 23000 Da (2 * 23000 + 2 * 33000, SDS-PAGE, reducing conditions) [Jansen 1992]; 33000 Da (2 * 23000 + 2 * 33000, SDS-PAGE, reducing conditions) [Jansen 1992]; 108000 Da (gel filtration) [Jansen 1992]; 22000 Da (x * 33000 + x * 22000) [Effenberger 2000]; 33000 Da (x * 33000 + x * 22000) [Effenberger 2000]; 105000 Da [Effenberger 2000]
pH optimum in Sorghum bicolor: 5 [Bove 1961]; 5-6 [Seely 1966, Seely 1971]
pH range in Sorghum bicolor: 3.2-6.3 [Bove 1961]; 3.5-6.5 [Seely 1966]
Temperature optimum in Sorghum bicolor: 35 °C [Bove 1961]
Temperature range in Sorghum bicolor: -5-25 °C (when the temperature decreases from 25°C to -5°C, the enantiomeric excess increases from 18% to 30%) [Costes 1999]
pH stability in Sorghum bicolor: 4-6 [Seely 1966]; 2-10 [Jansen 1992]
Thermal stability in Sorghum bicolor: 35 °C (thermal inactivation above) [Bove 1961]; 50 °C (60% loss of activity after 5 min, protein impurities in crude extract protect) [Bove 1961]; 60 °C (60 min, less than 40% loss of activity) [Jansen 1992]; 70 °C (30 min, complete inactivation) [Jansen 1992]
Storage in Sorghum bicolor: -15°C, no loss of activity after 3 months [Bove 1961]
Crystal structure in Sorghum bicolor: enzyme in complex with the inhibitor benzoic acid determined at 2.3 A resolution and refined to a crystallographic R-factor of 16.5%, space group C2, cell dimensions a = 150.7 A, b = 103.7 A, c = 90.6 A, beta = 101.3° [Lauble 2002]
Application in Sorghum bicolor: synthesis (biocatalyst for the enantiospecific addition of hydrogen cyanide to aldehydes in organic solvents) [Costes 1999]; synthesis (first (S)-HNL used in organic solvents for the preparation of (S)-cyanohydrins) [Gruber 2004]
Names used in Sorghum bicolor: Sorghum hydroxynitrile lyase [Seely 1966]; HNL [Lauble 2002, Costes 1999, Gruber 2004]; Hydroxynitrile lyase [Lauble 2002, Effenberger 2000, Costes 1999, Gruber 2004]; SbHNL [Lauble 2002, Gruber 2004]; (S)-HNL [Effenberger 2000]; (S)-SbHNL [Effenberger 2000]; (S)-Sb-HNL [Costes 1999]

Protein in Ximenia americana: studied in [Kuroki 1989]
Natural substrates and products in Ximenia americana: (S)-mandelonitrile -> ? [Kuroki 1989]
Substrates and products in Ximenia americana: (R,S)-mandelonitrile -> cyanide + benzaldehyde [Kuroki 1989]; (S)-4-Hydroxymandelonitrile -> Cyanide + 4-hydroxybenzaldehyde [Kuroki 1989]; (S)-mandelonitrile -> cyanide + benzaldehyde [Kuroki 1989]
Cofactors in Ximenia americana: no flavin group [Kuroki 1989]
Inhibitors (-) in Ximenia americana: AgNO3 [Kuroki 1989]; GSH [Kuroki 1989]; not inhibited by EDTA, 1,10-phenanthroline, 2,2'-dipyridyl [Kuroki 1989]; p-chloromercuriphenylsulfonic acid [Kuroki 1989]
KM in Ximenia americana: 0.28 mM for (R,S)-mandelonitrile (lyase 2) [Kuroki 1989]; 11 mM for (R,S)-mandelonitrile (lyase 1) [Kuroki 1989]
Source tissue in Ximenia americana: leaf [Kuroki 1989]
Post-translational modification in Ximenia americana: glycoprotein (lyase 2 - not lyase 1 - is glycosylated) [Kuroki 1989]
Subunits in Ximenia americana: monomer (1 * 36500, lyase 2, SDS-PAGE) [Kuroki 1989]; tetramer (4 * 29000, lyase 1, SDS-PAGE) [Kuroki 1989]
Molecular weight in Ximenia americana: 29000 Da (4 * 29000, lyase 1, SDS-PAGE) [Kuroki 1989]; 36500 Da (1 * 36500, lyase 2, SDS-PAGE) [Kuroki 1989]; 38000 Da (lyase 2, gel filtration) [Kuroki 1989]; 108000 Da (lyase 1, gel filtration) [Kuroki 1989]
pH optimum in Ximenia americana: 5.5 [Kuroki 1989]
Purification in Ximenia americana: lyase 1 and lyase 2 [Kuroki 1989]

Protein in Manihot esculenta: studied in [Guterl 2009]
Substrates and products in Manihot esculenta: (S)-4-Hydroxymandelonitrile <=> Cyanide + 4-hydroxybenzaldehyde [Guterl 2009]; cyanide + 4-hydroxybenzaldehyde <=> (S)-4-hydroxymandelonitrile [Guterl 2009]
KM in Manihot esculenta: 4.1 mM for (S)-4-hydroxymandelonitrile (pH 5.0, 25°C) [Guterl 2009]; 5.9 mM for 4-hydroxybenzaldehyde (pH 5.0, 25°C) [Guterl 2009]; 179 mM for cyanide (pH 5.0, 25°C) [Guterl 2009]
pH optimum in Manihot esculenta: 5.7 [Guterl 2009]
pH range in Manihot esculenta: 4 (40% of maxinmum activity) [Guterl 2009]
Temperature optimum in Manihot esculenta: 60 °C [Guterl 2009]
Thermal stability in Manihot esculenta: 20 °C (stable) [Guterl 2009]; 37 °C (half-life 64 h) [Guterl 2009]; 50 °C (half-life 2.7 h) [Guterl 2009]; 60 °C (half-life 0.5 h) [Guterl 2009]

Protein in Baliospermum montanum: studied in [Asano 2005]
Substrates and products in Baliospermum montanum: Benzaldehyde + cyanide -> (S)-Mandelonitrile [Asano 2005]
Source tissue in Baliospermum montanum: leaf [Asano 2005]
Names used in Baliospermum montanum: (S)-HNL [Asano 2005]; (S)-Hydroxynitrile lyase [Asano 2005]

Protein in Annona cherimola / Annona squamosa: studied in [Hernandez 2004]
Substrates and products in Annona cherimola / Annona squamosa: HCN + benzaldehyde -> (S)-mandelonitrile [Hernandez 2004]
Source tissue in Annona cherimola / Annona squamosa: seed [Hernandez 2004]

References:
[Bove 1961] Bove, C.; Conn, E.E. Metabolism of aromatic compounds in higher plants. II. Purification and properties of the oxynitrilase of Sorghum vulgare (1961), J. Biol. Chem., 236, 207-210.
[Seely 1966] Seely, M.K.; Criddle, R.S.; Conn, E.E. The metabolism of aromatic compounds in higher plants. VII. On the requirement of hydroxynitrile lyase for plants (1966), J. Biol. Chem., 241, 4457-4462.
[Seely 1971] Seely, M.K.; Conn, E.E. Hydroxynitrile lyase (Sorghum vulgare) (1971), Methods Enzymol., 17B, 239-244.
[Kojima 1979] Kojima, M.; Poulton, J.E.; Thayer, S.S.; Conn, E.E. Tissue distributions of dhurrin and of enzymes involved in its metabolism in leaves of Sorghum bicolor (1979), Plant Physiol., 63, 1022-1028.
[Thayer 1981] Thayer, S.S.; Conn, E.E. Subcellular localization of dhurrin beta-glucosidase and hydroxynitrile lyase in the mesophyll cells of Sorghum leaf blades (1981), Plant Physiol., 67, 617-622.
[Wajant 1993a] Wajant, H.; Mundry, K.W. Hydroxynitrile lyase from Sorghum bicolor: a glycoprotein heterotetramer (1993), Plant Sci., 89, 127-133.
[Wajant 1993b] Wajant, H.; Boettinger, H.; Mundry, K.W. Purification of hydroxynitrile lyase from Sorghum bicolor L. (sorghum) by affinity chromatography using monoclonal antibodies (1993), Biotechnol. Appl. Biochem., 18, 75-82.
[Lauble 1996] Lauble, H.; Knoedler, S.; Schindelin, H.; Foerster, S.; Wajant, H.; Effenberger, F. Crystallographic studies and preliminary X-ray investigation of (S)-p-hydroxy-mandelonitrile lyase from Sorghum bicolor L. (1996), Acta Crystallogr. Sect. D, 52, 887-889.
[Kuroki 1989] Kuroki, G.W.; Conn, E.E. Mandelonitrile lyase from Ximenia americana L.: stereospecificity and lack of flavin prosthetic group (1989), Proc. Natl. Acad. Sci. USA, 86, 6978-6981.
[Woker 1992] Woker, R.; Champluvier, B.; Kula, M.R. Purification of S-oxynitrilase from Sorghum bicolor by immobilized metal ion chromatography on different carrier metals (1992), J. Chromatogr., 584, 85-92.
[Jansen 1992] Jansen, I.; Woker, R.; Kula, M.R. Purification and protein characterization of hydroxynitrile lyases from sorghum and almond (1992), Biotechnol. Appl. Biochem., 15, 90-99.
[Lauble 2002] Lauble, H.; Miehlich, B.; Foerster, S.; Wajant, H.; Effenberger, F. Crystal structure of hydroxynitrile lyase from Sorghum bicolor in complex with the inhibitor benzoic acid: a novel cyanogenic enzyme (2002), Biochemistry, 41, 12043-12050.
[Effenberger 2000] Effenberger, F.; Foerster, S.; Wajant, H. Hydroxynitrile lyases in stereoselective catalysis (2000), Curr. Opin. Biotechnol., 11, 532-539.
[Costes 1999] Costes, D.; Wehtje, E.; Adlercreutz, P. Hydroxynitrile lyase-catalyzed synthesis of cyanohydrins in organic solvents. Parameters influencing activity and enantiospecificity (1999), Enzyme Microb. Technol., 25, 384-391.
[Gruber 2004] Gruber, K.; Kratky, C. Biopolymers for biocatalysis: Structure and catalytic mechanism of hydroxynitrile lyases (2004), J. Polym. Sci. A, 42, 479-486.
[Asano 2005] Asano, Y.; Tamura, K.; Doi, N.; Ueatrongchit, T.; H-Kittikun, A.; Ohmiya, T. Screening for new hydroxynitrilases from plants (2005), Biosci. Biotechnol. Biochem., 69, 2349-2357.
[Hernandez 2004] Hernandez, L.; Luna, H.; Ruiz-Teran, F.; Vazquez, A. Screening for hydroxynitrile lyase activity in crude preparations of some edible plants (2004), J. Mol. Catal. B, 30, 105-108.
[Guterl 2009] Guterl, J.K. Andexer, J.N.; Sehl, T.; von Langermann, J.; Frindi-Wosch, I.; Rosenkranz, T.; Fitter, J.; Gruber, K.; Kragl, U.; Eggert, T.; Pohl, M.: Uneven twins: comparison of two enantiocomplementary hydroxynitrile lyases with alpha/beta-hydrolase fold (2009), J. Biotechnol., 141, 166-173.